Relations between molecules in a Saccharomyces cerevisiae pathway from KEGG.
The pairs below are inferred automatically from reactions and complexes. Any citations are for those, not for the pair itself.

- ALG1 catalyses a step that precedes the step catalysed by ALG11, ALG13, ALG14; ALG2 [PMID 10704531, 12684507, 14709599, 14973778, 14973782].
- ALG11 catalyses a step that precedes the step catalysed by ALG1, ALG2, ALG3.
- ALG12 catalyses a step that precedes the step catalysed by ALG3; ALG9 [PMID 11983712, 12030331, 15148656, 15945070, 16859551].
- ALG13 catalyses a step that precedes the step catalysed by ALG1.
- ALG14 catalyses a step that precedes the step catalysed by ALG1 [PMID 10704531, 14709599, 14973778, 14973782, 16100110].
- ALG2 catalyses a step that precedes the step catalysed by ALG11 [PMID 11278778, 16878994, 19282279]; ALG1.
- ALG3 catalyses a step that precedes the step catalysed by ALG11, ALG12; ALG9 [PMID 12030331, 12200473, 15148656, 15840742, 15945070, 16859551].
- ALG9 catalyses a step that precedes the step catalysed by ALG12 [PMID 11983712, 12030331, 15148656, 15945070, 16859551]; ALG3.
- N,N'-diacetylchitobiosyldiphosphodolichol is consumed under control of ALG1, ALG13, ALG14.
- Each of dolichyl diphosphate, glycan G00008, N-\{alpha-Glc-(1->2)-alpha-Glc-(1->3)-alpha-Glc-(1->3)-alpha-Man-(1->2)-alpha-Man-(1->2)-alpha-Man-(1->3)-[alpha-Man-(1->2)-alpha-Man-(1->3)-[alpha-Man-(1->2)-alpha-Man-(1->6)]-alpha-Man-(1->6)]-beta-Man-(1->4)-beta-GlcNAc-(1->4)-beta-GlcNAc\}-L-Asn residue is consumed under control of OST4.
- dolichyl D-mannosyl phosphate is consumed under control of ALG12 [PMID 11983712]; ALG3 [PMID 12200473, 15840742]; ALG9 [PMID 12030331, 15148656, 15945070, 16859551].
- GDP-alpha-D-mannose is consumed under control of ALG11 [PMID 11278778]; ALG1 [PMID 10704531, 14709599, 14973778, 14973782]; ALG2 [PMID 12684507, 16878994, 19282279].
- dolichyl phosphate is consumed under control of ALG12, ALG3, ALG9.
- Each of UDP-N-acetyl-alpha-D-glucosamine, N-acetyl-D-glucosaminyldiphosphodolichol is consumed under control of ALG13; ALG14 [PMID 16100110].
- Each of GDP, GDP-mannose is consumed under control of ALG1, ALG11, ALG2.
- UDP is consumed under control of ALG13, ALG14.
- beta-D-mannosyldiacetylchitobiosyldiphosphodolichol is consumed under control of ALG1; ALG2 [PMID 12684507].
- alpha-D-mannosyl-beta-D-mannosyldiacetylchitobiosyldiphosphodolichol is consumed under control of ALG2.
- gl:G00006 is consumed under control of ALG11, ALG3.
- alpha-Man-(1->2)-alpha-Man-(1->2)-alpha-Man-(1->3)-[alpha-Man-(1->2)-alpha-Man-(1->3)-[alpha-Man-(1->2)-alpha-Man-(1->6)]-alpha-Man-(1->6)]-beta-Man-(1->4)-beta-GlcNAc-(1->4)-alpha-GlcNAc(PP-Dol) is consumed under control of ALG9.
- gl:G00006 is consumed under control of ALG11; ALG3 [PMID 12200473, 15840742].
- alpha-D-Man-(1->3)-[alpha-D-Man-(1->6)]-beta-D-Man-(1->4)-beta-D-GlcNAc-(1->4)-2-alpha-D-GlcNAc(PP-Dol) is consumed under control of ALG11 [PMID 11278778]; ALG2.
- alpha-Man-(1->2)-alpha-Man-(1->2)-alpha-Man-(1->3)-[alpha-Man-(1->2)-alpha-Man-(1->3)-alpha-Man-(1->6)]-beta-Man-(1->4)-beta-GlcNAc-(1->4)-alpha-GlcNAc(PP-Dol) is consumed under control of ALG12 [PMID 11983712].
- alpha-Man-(1->2)-alpha-Man-(1->2)-alpha-Man-(1->3)-[alpha-Man-(1->6)-[alpha-Man-(1->2)-alpha-Man-(1->3)]-alpha-Man-(1->6)]-beta-Man-(1->4)-beta-GlcNAc-(1->4)-alpha-GlcNAc(PP-Dol) is consumed under control of ALG12; ALG9 [PMID 12030331, 15148656, 15945070, 16859551].
- N,N'-diacetylchitobiosyldiphosphodolichol is used to produce GDP, N-acetyl-D-glucosaminyldiphosphodolichol, UDP-N-acetyl-alpha-D-glucosamine, beta-D-mannosyldiacetylchitobiosyldiphosphodolichol.
- Each of dolichyl diphosphate, N-\{alpha-Glc-(1->2)-alpha-Glc-(1->3)-alpha-Glc-(1->3)-alpha-Man-(1->2)-alpha-Man-(1->2)-alpha-Man-(1->3)-[alpha-Man-(1->2)-alpha-Man-(1->3)-[alpha-Man-(1->2)-alpha-Man-(1->6)]-alpha-Man-(1->6)]-beta-Man-(1->4)-beta-GlcNAc-(1->4)-beta-GlcNAc\}-L-Asn residue is used to produce glycan G00008.
- dolichyl D-mannosyl phosphate is used to produce dolichyl phosphate [PMID 8861954, 11983712, 12030331, 12200473, 15148656, 15840742 and 2 more]; alpha-Man-(1->2)-alpha-Man-(1->2)-alpha-Man-(1->3)-[alpha-Man-(1->2)-alpha-Man-(1->3)-[alpha-Man-(1->2)-alpha-Man-(1->6)]-alpha-Man-(1->6)]-beta-Man-(1->4)-beta-GlcNAc-(1->4)-alpha-GlcNAc(PP-Dol) [PMID 12030331, 15148656, 15945070, 16859551]; alpha-Man-(1->2)-alpha-Man-(1->2)-alpha-Man-(1->3)-[alpha-Man-(1->6)-[alpha-Man-(1->2)-alpha-Man-(1->3)]-alpha-Man-(1->6)]-beta-Man-(1->4)-beta-GlcNAc-(1->4)-alpha-GlcNAc(PP-Dol) [PMID 11983712].
- GDP-alpha-D-mannose is used to produce GDP, N-\{alpha-Man-(1->3)-[alpha-Man-(1->2)-alpha-Man-(1->6)]-alpha-Man-(1->6)-[alpha-Man-(1->6)-[alpha-Man-(1->2)-alpha-Man-(1->2)]-alpha-Man-(1->3)]-beta-Man-(1->4)-beta-GlcnAc-(1->4)-beta-GlcNAc\}-L-Asn residue, alpha-D-mannosyl-beta-D-mannosyldiacetylchitobiosyldiphosphodolichol, gl:G00006; beta-D-mannosyldiacetylchitobiosyldiphosphodolichol [PMID 10704531, 14709599, 14973778, 14973782]; gl:G00006 [PMID 11278778]; alpha-D-Man-(1->3)-[alpha-D-Man-(1->6)]-beta-D-Man-(1->4)-beta-D-GlcNAc-(1->4)-2-alpha-D-GlcNAc(PP-Dol) [PMID 16878994, 19282279].
- dolichyl phosphate is used to produce alpha-Man-(1->2)-alpha-Man-(1->2)-alpha-Man-(1->3)-[alpha-Man-(1->2)-alpha-Man-(1->3)-alpha-Man-(1->6)]-beta-Man-(1->4)-beta-GlcNAc-(1->4)-alpha-GlcNAc(PP-Dol), alpha-Man-(1->2)-alpha-Man-(1->2)-alpha-Man-(1->3)-[alpha-Man-(1->6)-[alpha-Man-(1->2)-alpha-Man-(1->3)]-alpha-Man-(1->6)]-beta-Man-(1->4)-beta-GlcNAc-(1->4)-alpha-GlcNAc(PP-Dol), dolichyl D-mannosyl phosphate, gl:G00006.
- Each of UDP-N-acetyl-alpha-D-glucosamine, N-acetyl-D-glucosaminyldiphosphodolichol is used to produce N,N'-diacetylchitobiosyldiphosphodolichol; UDP [PMID 16100110].
- GDP is used to produce GDP-alpha-D-mannose, GDP-mannose, N,N'-diacetylchitobiosyldiphosphodolichol, alpha-D-Man-(1->3)-[alpha-D-Man-(1->6)]-beta-D-Man-(1->4)-beta-D-GlcNAc-(1->4)-2-alpha-D-GlcNAc(PP-Dol), alpha-D-mannosyl-beta-D-mannosyldiacetylchitobiosyldiphosphodolichol, beta-D-mannosyldiacetylchitobiosyldiphosphodolichol.
- UDP is used to produce N-acetyl-D-glucosaminyldiphosphodolichol, UDP-N-acetyl-alpha-D-glucosamine.
- beta-D-mannosyldiacetylchitobiosyldiphosphodolichol is used to produce GDP, GDP-alpha-D-mannose, GDP-mannose, N,N'-diacetylchitobiosyldiphosphodolichol, alpha-D-mannosyl-beta-D-mannosyldiacetylchitobiosyldiphosphodolichol.
- alpha-D-mannosyl-beta-D-mannosyldiacetylchitobiosyldiphosphodolichol is used to produce GDP, GDP-alpha-D-mannose, GDP-mannose, alpha-D-Man-(1->3)-[alpha-D-Man-(1->6)]-beta-D-Man-(1->4)-beta-D-GlcNAc-(1->4)-2-alpha-D-GlcNAc(PP-Dol), beta-D-mannosyldiacetylchitobiosyldiphosphodolichol.
- gl:G00006 is used to produce GDP-alpha-D-mannose, GDP-mannose, dolichyl phosphate.
- alpha-Man-(1->2)-alpha-Man-(1->2)-alpha-Man-(1->3)-[alpha-Man-(1->2)-alpha-Man-(1->3)-[alpha-Man-(1->2)-alpha-Man-(1->6)]-alpha-Man-(1->6)]-beta-Man-(1->4)-beta-GlcNAc-(1->4)-alpha-GlcNAc(PP-Dol) is used to produce alpha-Man-(1->2)-alpha-Man-(1->2)-alpha-Man-(1->3)-[alpha-Man-(1->6)-[alpha-Man-(1->2)-alpha-Man-(1->3)]-alpha-Man-(1->6)]-beta-Man-(1->4)-beta-GlcNAc-(1->4)-alpha-GlcNAc(PP-Dol), dolichyl D-mannosyl phosphate.
- glycan G00008 is used to produce N-\{alpha-Glc-(1->2)-alpha-Glc-(1->3)-alpha-Glc-(1->3)-alpha-Man-(1->2)-alpha-Man-(1->2)-alpha-Man-(1->3)-[alpha-Man-(1->2)-alpha-Man-(1->3)-[alpha-Man-(1->2)-alpha-Man-(1->6)]-alpha-Man-(1->6)]-beta-Man-(1->4)-beta-GlcNAc-(1->4)-beta-GlcNAc\}-L-Asn residue, dolichyl diphosphate.
- gl:G00006 is used to produce GDP-alpha-D-mannose, GDP-mannose; dolichyl phosphate [PMID 12200473, 15840742].
- alpha-D-Man-(1->3)-[alpha-D-Man-(1->6)]-beta-D-Man-(1->4)-beta-D-GlcNAc-(1->4)-2-alpha-D-GlcNAc(PP-Dol) is used to produce GDP, GDP-alpha-D-mannose, GDP-mannose, alpha-D-mannosyl-beta-D-mannosyldiacetylchitobiosyldiphosphodolichol.
- alpha-Man-(1->2)-alpha-Man-(1->2)-alpha-Man-(1->3)-[alpha-Man-(1->2)-alpha-Man-(1->3)-alpha-Man-(1->6)]-beta-Man-(1->4)-beta-GlcNAc-(1->4)-alpha-GlcNAc(PP-Dol) is used to produce alpha-Man-(1->2)-alpha-Man-(1->2)-alpha-Man-(1->3)-[alpha-Man-(1->6)-[alpha-Man-(1->2)-alpha-Man-(1->3)]-alpha-Man-(1->6)]-beta-Man-(1->4)-beta-GlcNAc-(1->4)-alpha-GlcNAc(PP-Dol), dolichyl phosphate [PMID 11983712].
- alpha-Man-(1->2)-alpha-Man-(1->2)-alpha-Man-(1->3)-[alpha-Man-(1->6)-[alpha-Man-(1->2)-alpha-Man-(1->3)]-alpha-Man-(1->6)]-beta-Man-(1->4)-beta-GlcNAc-(1->4)-alpha-GlcNAc(PP-Dol) is used to produce alpha-Man-(1->2)-alpha-Man-(1->2)-alpha-Man-(1->3)-[alpha-Man-(1->2)-alpha-Man-(1->3)-alpha-Man-(1->6)]-beta-Man-(1->4)-beta-GlcNAc-(1->4)-alpha-GlcNAc(PP-Dol), dolichyl D-mannosyl phosphate; alpha-Man-(1->2)-alpha-Man-(1->2)-alpha-Man-(1->3)-[alpha-Man-(1->2)-alpha-Man-(1->3)-[alpha-Man-(1->2)-alpha-Man-(1->6)]-alpha-Man-(1->6)]-beta-Man-(1->4)-beta-GlcNAc-(1->4)-alpha-GlcNAc(PP-Dol), dolichyl phosphate [PMID 12030331, 15148656, 15945070, 16859551].
- N(4)-\{alpha-D-Manp-(1->2)-alpha-D-Manp-(1->2)-alpha-D-Manp-(1->3)-[alpha-D-Manp-(1->3)-[alpha-D-Manp-(1->2)-alpha-D-Manp-(1->6)]-alpha-D-Manp-(1->6)]-beta-D-Manp-(1->4)-beta-D-GlcpNAc-(1->4)-beta-D-GlcpNAc\}-Asn residue is used to produce GDP, N-\{alpha-Man-(1->3)-[alpha-Man-(1->2)-alpha-Man-(1->6)]-alpha-Man-(1->6)-[alpha-Man-(1->6)-[alpha-Man-(1->2)-alpha-Man-(1->2)]-alpha-Man-(1->3)]-beta-Man-(1->4)-beta-GlcnAc-(1->4)-beta-GlcNAc\}-L-Asn residue.
- GDP-mannose is used to produce GDP, N-\{alpha-Man-(1->3)-[alpha-Man-(1->2)-alpha-Man-(1->6)]-alpha-Man-(1->6)-[alpha-Man-(1->6)-[alpha-Man-(1->2)-alpha-Man-(1->2)]-alpha-Man-(1->3)]-beta-Man-(1->4)-beta-GlcnAc-(1->4)-beta-GlcNAc\}-L-Asn residue, alpha-D-Man-(1->3)-[alpha-D-Man-(1->6)]-beta-D-Man-(1->4)-beta-D-GlcNAc-(1->4)-2-alpha-D-GlcNAc(PP-Dol), alpha-D-mannosyl-beta-D-mannosyldiacetylchitobiosyldiphosphodolichol, beta-D-mannosyldiacetylchitobiosyldiphosphodolichol, gl:G00006.
- ALG1 controls production of GDP, GDP-alpha-D-mannose, GDP-mannose, N,N'-diacetylchitobiosyldiphosphodolichol; beta-D-mannosyldiacetylchitobiosyldiphosphodolichol [PMID 10704531, 14709599, 14973778, 14973782].
- ALG11 controls production of GDP, GDP-alpha-D-mannose, GDP-mannose, alpha-D-Man-(1->3)-[alpha-D-Man-(1->6)]-beta-D-Man-(1->4)-beta-D-GlcNAc-(1->4)-2-alpha-D-GlcNAc(PP-Dol), gl:G00006; gl:G00006 [PMID 11278778].
- ALG12 controls production of alpha-Man-(1->2)-alpha-Man-(1->2)-alpha-Man-(1->3)-[alpha-Man-(1->2)-alpha-Man-(1->3)-alpha-Man-(1->6)]-beta-Man-(1->4)-beta-GlcNAc-(1->4)-alpha-GlcNAc(PP-Dol), dolichyl D-mannosyl phosphate; alpha-Man-(1->2)-alpha-Man-(1->2)-alpha-Man-(1->3)-[alpha-Man-(1->6)-[alpha-Man-(1->2)-alpha-Man-(1->3)]-alpha-Man-(1->6)]-beta-Man-(1->4)-beta-GlcNAc-(1->4)-alpha-GlcNAc(PP-Dol), dolichyl phosphate [PMID 11983712].
- ALG13 controls production of N,N'-diacetylchitobiosyldiphosphodolichol, N-acetyl-D-glucosaminyldiphosphodolichol, UDP, UDP-N-acetyl-alpha-D-glucosamine.
- ALG14 controls production of N,N'-diacetylchitobiosyldiphosphodolichol, N-acetyl-D-glucosaminyldiphosphodolichol, UDP-N-acetyl-alpha-D-glucosamine; UDP [PMID 16100110].
- ALG2 controls production of GDP, GDP-alpha-D-mannose, GDP-mannose, alpha-D-mannosyl-beta-D-mannosyldiacetylchitobiosyldiphosphodolichol, beta-D-mannosyldiacetylchitobiosyldiphosphodolichol; alpha-D-Man-(1->3)-[alpha-D-Man-(1->6)]-beta-D-Man-(1->4)-beta-D-GlcNAc-(1->4)-2-alpha-D-GlcNAc(PP-Dol) [PMID 16878994, 19282279].
- ALG3 controls production of dolichyl D-mannosyl phosphate, gl:G00006; dolichyl phosphate [PMID 12200473, 15840742].
- ALG9 controls production of alpha-Man-(1->2)-alpha-Man-(1->2)-alpha-Man-(1->3)-[alpha-Man-(1->6)-[alpha-Man-(1->2)-alpha-Man-(1->3)]-alpha-Man-(1->6)]-beta-Man-(1->4)-beta-GlcNAc-(1->4)-alpha-GlcNAc(PP-Dol), dolichyl D-mannosyl phosphate; alpha-Man-(1->2)-alpha-Man-(1->2)-alpha-Man-(1->3)-[alpha-Man-(1->2)-alpha-Man-(1->3)-[alpha-Man-(1->2)-alpha-Man-(1->6)]-alpha-Man-(1->6)]-beta-Man-(1->4)-beta-GlcNAc-(1->4)-alpha-GlcNAc(PP-Dol), dolichyl phosphate [PMID 12030331, 15148656, 15945070, 16859551].
- MNS1 controls production of alpha-D-mannose; N-\{alpha-Man-(1->3)-[alpha-Man-(1->3)-[alpha-Man-(1->6)]-alpha-Man-(1->6)]-beta-Man-(1->4)-beta-GlcNAc-(1->4)-beta-GlcNac\}-L-Asn residue [PMID 10915796]; N(4)-\{alpha-D-Manp-(1->2)-alpha-D-Manp-(1->2)-alpha-D-Manp-(1->3)-[alpha-D-Manp-(1->3)-[alpha-D-Manp-(1->2)-alpha-D-Manp-(1->6)]-alpha-D-Manp-(1->6)]-beta-D-Manp-(1->4)-beta-D-GlcpNAc-(1->4)-beta-D-GlcpNAc\}-Asn residue [PMID 10409699, 15713668, 18003979, 25092655].
- OST4 controls production of N-\{alpha-Glc-(1->2)-alpha-Glc-(1->3)-alpha-Glc-(1->3)-alpha-Man-(1->2)-alpha-Man-(1->2)-alpha-Man-(1->3)-[alpha-Man-(1->2)-alpha-Man-(1->3)-[alpha-Man-(1->2)-alpha-Man-(1->6)]-alpha-Man-(1->6)]-beta-Man-(1->4)-beta-GlcNAc-(1->4)-beta-GlcNAc\}-L-Asn residue, dolichyl diphosphate, glycan G00008.
- N,N'-diacetylchitobiosyldiphosphodolichol reacts with GDP-alpha-D-mannose, GDP-mannose, UDP.
- dolichyl diphosphate reacts with N-\{alpha-Glc-(1->2)-alpha-Glc-(1->3)-alpha-Glc-(1->3)-alpha-Man-(1->2)-alpha-Man-(1->2)-alpha-Man-(1->3)-[alpha-Man-(1->2)-alpha-Man-(1->3)-[alpha-Man-(1->2)-alpha-Man-(1->6)]-alpha-Man-(1->6)]-beta-Man-(1->4)-beta-GlcNAc-(1->4)-beta-GlcNAc\}-L-Asn residue.
- dolichyl D-mannosyl phosphate reacts with gl:G00006; gl:G00006 [PMID 12200473, 15840742]; alpha-Man-(1->2)-alpha-Man-(1->2)-alpha-Man-(1->3)-[alpha-Man-(1->2)-alpha-Man-(1->3)-alpha-Man-(1->6)]-beta-Man-(1->4)-beta-GlcNAc-(1->4)-alpha-GlcNAc(PP-Dol) [PMID 11983712]; alpha-Man-(1->2)-alpha-Man-(1->2)-alpha-Man-(1->3)-[alpha-Man-(1->6)-[alpha-Man-(1->2)-alpha-Man-(1->3)]-alpha-Man-(1->6)]-beta-Man-(1->4)-beta-GlcNAc-(1->4)-alpha-GlcNAc(PP-Dol) [PMID 12030331, 15148656, 15945070, 16859551].
- GDP-alpha-D-mannose reacts with beta-D-mannosyldiacetylchitobiosyldiphosphodolichol [PMID 12684507]; GDP-mannose, N(4)-\{alpha-D-Manp-(1->2)-alpha-D-Manp-(1->2)-alpha-D-Manp-(1->3)-[alpha-D-Manp-(1->3)-[alpha-D-Manp-(1->2)-alpha-D-Manp-(1->6)]-alpha-D-Manp-(1->6)]-beta-D-Manp-(1->4)-beta-D-GlcpNAc-(1->4)-beta-D-GlcpNAc\}-Asn residue, alpha-D-mannosyl-beta-D-mannosyldiacetylchitobiosyldiphosphodolichol; alpha-D-Man-(1->3)-[alpha-D-Man-(1->6)]-beta-D-Man-(1->4)-beta-D-GlcNAc-(1->4)-2-alpha-D-GlcNAc(PP-Dol) [PMID 11278778].
- dolichyl phosphate reacts with alpha-Man-(1->2)-alpha-Man-(1->2)-alpha-Man-(1->3)-[alpha-Man-(1->2)-alpha-Man-(1->3)-[alpha-Man-(1->2)-alpha-Man-(1->6)]-alpha-Man-(1->6)]-beta-Man-(1->4)-beta-GlcNAc-(1->4)-alpha-GlcNAc(PP-Dol), alpha-Man-(1->2)-alpha-Man-(1->2)-alpha-Man-(1->3)-[alpha-Man-(1->6)-[alpha-Man-(1->2)-alpha-Man-(1->3)]-alpha-Man-(1->6)]-beta-Man-(1->4)-beta-GlcNAc-(1->4)-alpha-GlcNAc(PP-Dol).
- UDP-N-acetyl-alpha-D-glucosamine reacts with N-acetyl-D-glucosaminyldiphosphodolichol [PMID 16100110].
- GDP reacts with alpha-D-Man-(1->3)-[alpha-D-Man-(1->6)]-beta-D-Man-(1->4)-beta-D-GlcNAc-(1->4)-2-alpha-D-GlcNAc(PP-Dol), alpha-D-mannosyl-beta-D-mannosyldiacetylchitobiosyldiphosphodolichol, beta-D-mannosyldiacetylchitobiosyldiphosphodolichol, gl:G00006.
- Each of beta-D-mannosyldiacetylchitobiosyldiphosphodolichol, alpha-D-mannosyl-beta-D-mannosyldiacetylchitobiosyldiphosphodolichol, alpha-D-Man-(1->3)-[alpha-D-Man-(1->6)]-beta-D-Man-(1->4)-beta-D-GlcNAc-(1->4)-2-alpha-D-GlcNAc(PP-Dol), N(4)-\{alpha-D-Manp-(1->2)-alpha-D-Manp-(1->2)-alpha-D-Manp-(1->3)-[alpha-D-Manp-(1->3)-[alpha-D-Manp-(1->2)-alpha-D-Manp-(1->6)]-alpha-D-Manp-(1->6)]-beta-D-Manp-(1->4)-beta-D-GlcpNAc-(1->4)-beta-D-GlcpNAc\}-Asn residue reacts with GDP-mannose.

Genes (10): ALG1, ALG11, ALG12, ALG13, ALG14, ALG2, ALG3, ALG9, MNS1, OST4
Small molecules (23): GDP; GDP-alpha-D-mannose; GDP-mannose; N(4)-\{alpha-D-Manp-(1->2)-alpha-D-Manp-(1->2)-alpha-D-Manp-(1->3)-[alpha-D-Manp-(1->3)-[alpha-D-Manp-(1->2)-alpha-D-Manp-(1->6)]-alpha-D-Manp-(1->6)]-beta-D-Manp-(1->4)-beta-D-GlcpNAc-(1->4)-beta-D-GlcpNAc\}-Asn residue; N,N'-diacetylchitobiosyldiphosphodolichol; N-\{alpha-Glc-(1->2)-alpha-Glc-(1->3)-alpha-Glc-(1->3)-alpha-Man-(1->2)-alpha-Man-(1->2)-alpha-Man-(1->3)-[alpha-Man-(1->2)-alpha-Man-(1->3)-[alpha-Man-(1->2)-alpha-Man-(1->6)]-alpha-Man-(1->6)]-beta-Man-(1->4)-beta-GlcNAc-(1->4)-beta-GlcNAc\}-L-Asn residue; N-\{alpha-Man-(1->3)-[alpha-Man-(1->2)-alpha-Man-(1->6)]-alpha-Man-(1->6)-[alpha-Man-(1->6)-[alpha-Man-(1->2)-alpha-Man-(1->2)]-alpha-Man-(1->3)]-beta-Man-(1->4)-beta-GlcnAc-(1->4)-beta-GlcNAc\}-L-Asn residue; N-\{alpha-Man-(1->3)-[alpha-Man-(1->3)-[alpha-Man-(1->6)]-alpha-Man-(1->6)]-beta-Man-(1->4)-beta-GlcNAc-(1->4)-beta-GlcNac\}-L-Asn residue; N-acetyl-D-glucosaminyldiphosphodolichol; UDP; UDP-N-acetyl-alpha-D-glucosamine; alpha-D-Man-(1->3)-[alpha-D-Man-(1->6)]-beta-D-Man-(1->4)-beta-D-GlcNAc-(1->4)-2-alpha-D-GlcNAc(PP-Dol); alpha-D-mannose; alpha-D-mannosyl-beta-D-mannosyldiacetylchitobiosyldiphosphodolichol; alpha-Man-(1->2)-alpha-Man-(1->2)-alpha-Man-(1->3)-[alpha-Man-(1->2)-alpha-Man-(1->3)-[alpha-Man-(1->2)-alpha-Man-(1->6)]-alpha-Man-(1->6)]-beta-Man-(1->4)-beta-GlcNAc-(1->4)-alpha-GlcNAc(PP-Dol); alpha-Man-(1->2)-alpha-Man-(1->2)-alpha-Man-(1->3)-[alpha-Man-(1->2)-alpha-Man-(1->3)-alpha-Man-(1->6)]-beta-Man-(1->4)-beta-GlcNAc-(1->4)-alpha-GlcNAc(PP-Dol); alpha-Man-(1->2)-alpha-Man-(1->2)-alpha-Man-(1->3)-[alpha-Man-(1->6)-[alpha-Man-(1->2)-alpha-Man-(1->3)]-alpha-Man-(1->6)]-beta-Man-(1->4)-beta-GlcNAc-(1->4)-alpha-GlcNAc(PP-Dol); beta-D-mannosyldiacetylchitobiosyldiphosphodolichol; dolichyl D-mannosyl phosphate; dolichyl diphosphate; dolichyl phosphate; gl:G00006; glycan G00008

Pathway: Various types of N-glycan biosynthesis
Linked maps: N-Glycan biosynthesis